The metabolic interrelationships between low-density lipoprotein (LDL) subfractions and their hepatic precursors
Low-density lipoproteins cause atherosclerotic cardiovascular disease: pathophysiological, genetic, and therapeutic insights: a consensus statement from the European Atherosclerosis Society Consensus Panel. Jan Borén, et al. Eur Heart J. 2020 Jun 21;41(24):2313-2330. PMC7308544, F2

Model of the metabolic interrelationships between low-density lipoprotein (LDL) subfractions and their hepatic precursors. The liver produces apolipoprotein (apo)B100-containing particles ranging in size from large triglyceride (TG)-rich very low-density lipoprotein (VLDL) 1, through small VLDL2 and intermediate-density lipoprotein (IDL) to LDL. The hepatic TG content (TG pool) affects the profile of the secreted particles. Secreted VLDL undergoes lipolysis and remodelling to form remnants/IDL; LDL is then formed via the actions of lipoprotein lipase (LPL), hepatic lipase (HL), and cholesteryl ester transfer protein (CETP). (A) In people with population average TG levels, about half the lipolytic remnants (which correspond to IDL based on density and size) in this pathway are cleared relatively efficiently and the remainder are converted mainly to LDL-II, which has higher LDL receptor affinity and shorter residence time than the LDL arising from VLDL1.,,, The composition of IDL-derived LDL is modulated both by CETP-mediated transfer of cholesteryl esters (CE) from high-density lipoprotein (HDL) and by CETP-mediated transfer of TG from VLDL and their remnants., (B) In individuals with low plasma TG, LDL-I and -II predominate. Clearance of these lipoproteins is rapid and LDL-cholesterol (LDL-C) and apoB concentrations are low. (C) Individuals with elevated plasma TG levels overproduce VLDL1 and have reduced lipolysis rates due in part to inhibition of LPL activity by their abundant content of apoC-III, an LPL inhibitor. Very low-density lipoprotein 1 remodelling gives rise to remnants within the VLDL size range that are enriched in apoE; such circulating remnants can be removed by several mechanisms, primarily in the liver, including the LDL receptor-related protein, heparan sulfate proteoglycans, and LDL receptor. Hepatic clearance of VLDL1-derived remnant particles may, however, be slowed by enrichment with apoC-III. Very low-density lipoprotein 1 and VLDL2 are targeted by CETP, which exchanges core CE in LDL for TG in both VLDL1 and VLDL2. Hydrolysis of TG by HL action then shrinks LDL particles to preferentially form small, dense LDL-III in moderate hypertriglyceridaemia, or even smaller LDL-IV in severe hypertriglyceridaemia; such small dense LDL exhibit attenuated binding affinity for the LDL receptor, resulting in prolonged plasma residence (Box ). Together, this constellation of lipoprotein changes, originating in increased levels of large VLDL1 and small dense LDL, represents a lipid phenotype designated atherogenic dyslipidaemia,,,,, a key feature of metabolic syndrome and Type 2 diabetes., Typical LDL subfraction patterns are indicated together with relevant plasma lipid and apoB levels. Note that when small dense LDL is abundant, apoB is elevated more than LDL-C. The width of the red arrows reflects the quantity of apoB/particle production and release from the liver, while the width of the blue arrows depicts relative lipolytic efficiency.

Automatic matches of the figure's words to Homo sapiens gene names (unchecked): TG, LPL, CETP, APOB
